Reaction: 1-22:6(4Z,7Z,10Z,13Z,16Z,19Z)-2-lysophosphatidylethanolamine (MNXM1091658) + Triacylglycerol (18:1(9Z)/16:0/16:0) (MNXM1094214) = Phosphatidylethanolamine(22:6(4Z,7Z,10Z,13Z,16Z,19Z)/16:0) (MNXM1093912) + 1,2-Diacyl-sn-glycerol (1-(9Z)-octadecenoyl,2-hexadecanoyl, 18:1(9Z)/16:0) (MNXM146745)
Not balanced or not checked.

The same reaction in each source database:
- BiGG: 1-22:6(4Z,7Z,10Z,13Z,16Z,19Z)-2-lysophosphatidylethanolamine + Triacylglycerol (18:1(9Z)/16:0/16:0) = 1,2-Diacyl-sn-glycerol (1-(9Z)-octadecenoyl,2-hexadecanoyl, 18:1(9Z)/16:0) + Phosphatidylethanolamine(22:6(4Z,7Z,10Z,13Z,16Z,19Z)/16:0)

Names: Phospholipid: diacylglycerol acyltransferase (18:1(9Z)/16:0/16:0)

Source identifiers: BiGG PLDAGAT_OLE_PALM_PALM_PE_15_c
MetaNetX MNXR161865
